Automatic matches of the figure's words to Homo sapiens gene names (unchecked): ORAI1, PDZK1, STIM1
Automatic matches of the figure's words to Mus musculus gene names (unchecked): Orai1, Pdzk1, Stim1

Caption: We propose that AgNPs interact with SR-B1 leading to recruitment of PDZK1 (SR-B1 adaptor protein), which activates downstream signaling cascade involving PI3K and PLCγ. Inositol 1,4,5-triphosphate (IP3), which is released following activation of PLCγ, interacts with its receptor IP3R on smooth endoplasmic reticulum (SER) leading to the release of Ca2+ from ER stores. As a result of a drop in Ca2+ levels in SER, the CRAC Ca2+ channels (cell membrane) are activated leading to influx of extracellular Ca2+. Increasing intracellular Ca2+ levels ([Ca2+]i) is ultimately culminated in mast cell degranulation. PKC: Protein kinase C; IP3 (InsP3): inositol triphosphate; PtdIns(4,5)P2: phosphatidylinositol-4,5-bisphosphate (PIP2); PtdIns(3,4,5)P3: phosphatidylinositol-3,4,5-Triphosphate (PIP3); PIP2 and PIP3 are membrane phospholipids; DAG: diacylglycerol. cSrc: cellular sarcoma (protein tyrosine kinase); TRPC: transient receptor potential cation channels.
Paper: Silver Nanoparticle-Directed Mast Cell Degranulation Is Mediated through Calcium and PI3K Signaling Independent of the High Affinity IgE Receptor. Nasser B. Alsaleh, et al. PLoS One. 2016;11(12):e0167366. PMC5131952, F7
Pathway figure: Silver Nanoparticle-Directed Mast Cell Degranulation Is Mediated through Calcium and PI3K Signaling Independent of the High Affinity IgE Receptor
